iAM_Pk459: Protein synthesis
Organism: Plasmodium knowlesi strain H
1 reaction.
The model file names no subsystems; reactions are grouped by the subsystem or pathway that their identifiers have in BiGG, VMH, KEGG or MetaCyc, so a group may be only a fragment of its pathway.

- L-Asparagine → Asn X Ser FSLASH Thr l + H2O in the cytosol. Incorporation of asn-L residue into a protein, no gene assigned. MetaNetX MNXR103317.